Pathway figure: Normal assembly cycle
Paper: Mutation of Hip’s Carboxy-Terminal Region Inhibits a Transitional Stage of Progesterone Receptor Assembly. Viravan Prapapanich, et al. Mol Cell Biol. 1998 Feb;18(2):944-952. PMC108806, F10

Caption: (A) Normal assembly cycle. During cell-free assembly of PR complexes, an ordered pathway is followed. (1) Hsp70 and Hip bind at an early stage. (2) An intermediate complex containing Hsp70, Hop, and Hsp90 is formed. (3) The functionally mature complex contains Hsp90, p23, and any one of three immunophilins (Imph.). Hormone binding by PR is deficient (dashed outline of PR) until the mature complex is formed. The mature complex is not stable; if PR dissociates without binding hormone, it reenters the assembly cycle. (B) APAV2-arrested assembly. Hip mutant APAV2, or N-303, is permissive for Hsp70 binding and dissociation but prevents the coassociation of Hop-Hsp90 and Hsp70 on PR. (C) Hip-mediated transition in PR complexes. It is proposed that Hip normally facilitates binding of Hop to Hsp70 when Hsp70 is associated with PR, thus promoting progression of PR assembly to the intermediate complex containing Hsp90. The indirect association of Hsp90 with PR complexes may favor displacement of Hsp70 and direct binding of Hsp90 to PR.
